6-chloropyridine-2,3,5-triol (cpd38594) in ModelSEED biochemistry

formula C5H3ClNO3, charge -1; SMILES O=c1[nH]c(Cl)c(O)cc1[O-]; InChIKey YBXJGUPODIBASS-UHFFFAOYSA-M

MetaCyc CPD-22342; ChEBI 144865

Consumed in:
- O2 + FADH2 + 6-chloropyridine-2,3,5-triol => H2O + FAD + H+ + Cl- + 3,6-dihydroxypyridine-2,5-dione (rxn55461)
- NAD + 6-chloropyridine-2,3,5-triol <=> NADH + H+ + 3-chloro-6-hydroxypyridine-2,5-dione (rxn59938)
- O2 + FADH2 + 6-chloropyridine-2,3,5-triol => H2O + FAD + H+ + Cl- + 3,6-dihydroxypyridine-2,5-dione (rxn60711)